RHEA:14801: phosphoglycerate kinase (part 2 of 3)

Enzyme classification: EC 2.7.2.3, phosphoglycerate kinase
Equation: (2R)-3-phosphoglycerate + ATP = (2R)-3-phospho-glyceroyl phosphate + ADP
Left side:
- (2R)-3-phosphoglycerate [3-phosphonato-D-glycerate(3−)]: CHEBI:58272; formula C3H4O7P, charge -3; SMILES O=C([O-])[C@H](O)COP(=O)([O-])[O-]
- ATP [ATP(4−)]: CHEBI:30616; formula C10H12N5O13P3, charge -4; SMILES Nc1ncnc2c1ncn2[C@@H]1O[C@H](COP(=O)([O-])OP(=O)([O-])OP(=O)([O-])[O-])[C@@H](O)[C@H]1O
Right side:
- (2R)-3-phospho-glyceroyl phosphate [3-phosphonato-D-glyceroyl phosphate(4−)]: CHEBI:57604; formula C3H4O10P2, charge -4; SMILES O=C(OP(=O)([O-])[O-])[C@H](O)COP(=O)([O-])[O-]
- ADP [ADP(3−)]: CHEBI:456216; formula C10H12N5O10P2, charge -3; SMILES Nc1ncnc2c1ncn2[C@@H]1O[C@H](COP(=O)([O-])OP(=O)([O-])[O-])[C@@H](O)[C@H]1O
Reaction SMILES (left to right): O=C([O-])[C@H](O)COP(=O)([O-])[O-].NC1=NC=NC2=C1N=CN2[C@@H]1O[C@H](COP(=O)([O-])OP(=O)([O-])OP(=O)([O-])[O-])[C@@H](O)[C@H]1O>>O=C(OP(=O)([O-])[O-])[C@H](O)COP(=O)([O-])[O-].NC1=NC=NC2=C1N=CN2[C@@H]1O[C@H](COP(=O)([O-])OP(=O)([O-])[O-])[C@@H](O)[C@H]1O
Status: approved, chemically balanced.
Gene Ontology function: GO:0004618 phosphoglycerate kinase activity
Cross-references: Reactome R-HSA-70486.7; M-CSA M0040; Reactome R-HSA-71850.7; EcoCyc PHOSGLYPHOS-RXN; MetaCyc PHOSGLYPHOS-RXN; KEGG R01512

- Exiguobacterium sp. (strain ATCC BAA-1283 / AT1b): pgk, Phosphoglycerate kinase (C4L5H7; by sequence model)
- Fervidobacterium nodosum (strain ATCC 35602 / DSM 5306 / Rt17-B1): pgk, Phosphoglycerate kinase (A7HL11; by sequence model)
- Finegoldia magna (strain ATCC 29328 / DSM 20472 / WAL 2508) (Peptostreptococcus magnus): pgk, Phosphoglycerate kinase (B0S1H0; by sequence model)
- Francisella philomiragia subsp. philomiragia (strain ATCC 25017 / CCUG 19701 / FSC 153 / O#319-036): pgk, Phosphoglycerate kinase (B0TY21; by sequence model)
- Francisella tularensis subsp. holarctica (strain FTNF002-00 / FTA): pgk, Phosphoglycerate kinase (A7NCI3; by sequence model)
- Francisella tularensis subsp. holarctica (strain LVS): pgk, Phosphoglycerate kinase (Q2A369; by sequence model)
- Francisella tularensis subsp. holarctica (strain OSU18): pgk, Phosphoglycerate kinase (Q0BLP2; by sequence model)
- Francisella tularensis subsp. mediasiatica (strain FSC147): pgk, Phosphoglycerate kinase (B2SFU7; by sequence model)
- Francisella tularensis subsp. novicida (strain ATCC 15482 / CCUG 33449 / U112): pgk, Phosphoglycerate kinase (A0Q7J1; by sequence model)
- Francisella tularensis subsp. tularensis (strain FSC 198): pgk, Phosphoglycerate kinase (Q14GM9; by sequence model)
- Francisella tularensis subsp. tularensis (strain SCHU S4 / Schu 4): pgk, Phosphoglycerate kinase (Q5NF76; by sequence model)
- Francisella tularensis subsp. tularensis (strain WY96-3418): pgk, Phosphoglycerate kinase (A4IWY7; by sequence model)
- Frankia alni (strain DSM 45986 / CECT 9034 / ACN14a): pgk, Phosphoglycerate kinase (Q0RH06; by sequence model)
- Frankia casuarinae (strain DSM 45818 / CECT 9043 / HFP020203 / CcI3): pgk, Phosphoglycerate kinase (Q2JCH8; by sequence model)
- Funneliformis mosseae (Endomycorrhizal fungus) (Glomus mosseae): PGK, Phosphoglycerate kinase (O74233; by similarity)
- Fusobacterium nucleatum subsp. nucleatum (strain ATCC 25586 / DSM 15643 / BCRC 10681 / CIP 101130 / JCM 8532 / KCTC 2640 / LMG 13131 / VPI 4355): pgk, Phosphoglycerate kinase (Q8RFN7; by sequence model)
- Gallus gallus (Chicken): PGK, Phosphoglycerate kinase (P51903; physiological direction left-to-right and right-to-left; by similarity)
- Geobacillus kaustophilus (strain HTA426): pgk, Phosphoglycerate kinase (Q5KVE4; by sequence model)
- Geobacillus sp. (strain WCH70): pgk, Phosphoglycerate kinase (C5D7M4; by sequence model)
- Geobacter metallireducens (strain ATCC 53774 / DSM 7210 / GS-15): pgk, Phosphoglycerate kinase (Q39U98; by sequence model)
- Geobacter sp. (strain M21): pgk, Phosphoglycerate kinase (C6E770; by sequence model)
- Geotalea daltonii (strain DSM 22248 / JCM 15807 / FRC-32) (Geobacter daltonii): pgk, Phosphoglycerate kinase (B9M2C3; by sequence model)
- Geotalea uraniireducens (strain Rf4) (Geobacter uraniireducens): pgk, Phosphoglycerate kinase (A5G382; by sequence model)
- Gillisella ampelina (strain ATCC BAA-846 / DSM 112012 / S4) (Agrobacterium vitis): pgk, Phosphoglycerate kinase (B9JS00; by sequence model)
- Glaucoma chattoni (Ciliate): PGK, Phosphoglycerate kinase (O00852; by similarity)
- Gloeobacter violaceus (strain ATCC 29082 / PCC 7421): pgk, Phosphoglycerate kinase (Q7NI70; by sequence model)
- Gloeothece citriformis (strain PCC 7424) (Cyanothece sp. (strain PCC 7424)): pgk, Phosphoglycerate kinase (B7K9Q5; by sequence model)
- Gluconobacter oxydans (strain 621H) (Gluconobacter suboxydans): pgk, Phosphoglycerate kinase (Q5FTL1; by sequence model)
- Granulibacter bethesdensis (strain ATCC BAA-1260 / CGDNIH1): pgk, Phosphoglycerate kinase (Q0BVE2; by sequence model)
- Haemophilus ducreyi (strain 35000HP / ATCC 700724): pgk, Phosphoglycerate kinase (Q7VMV0; by sequence model)
- Haemophilus influenzae (strain 86-028NP): pgk, Phosphoglycerate kinase (Q4QN23; by sequence model)
- Haemophilus influenzae (strain ATCC 51907 / DSM 11121 / KW20 / Rd): pgk, Phosphoglycerate kinase (P43726)
- Haemophilus influenzae (strain PittEE): pgk, Phosphoglycerate kinase (A5U9X0; by sequence model)
- Haemophilus influenzae (strain PittGG): pgk, Phosphoglycerate kinase (A5UH30; by sequence model)
- Hahella chejuensis (strain KCTC 2396): pgk, Phosphoglycerate kinase (Q2SLS9; by sequence model)
- Halalkalibacterium halodurans (strain ATCC BAA-125 / DSM 18197 / FERM 7344 / JCM 9153 / C-125) (Bacillus halodurans): pgk, Phosphoglycerate kinase (Q9K714; by sequence model)
- Haloarcula marismortui (strain ATCC 43049 / DSM 3752 / JCM 8966 / VKM B-1809) (Halobacterium marismortui): pgk, Phosphoglycerate kinase (Q5UZX1; by sequence model)
- Haloarcula vallismortis (Halobacterium vallismortis): pgk, Phosphoglycerate kinase (P50315)
- Halobacterium salinarum (strain ATCC 29341 / DSM 671 / R1): pgk, Phosphoglycerate kinase (B0R548; by sequence model)
- Halobacterium salinarum (strain ATCC 700922 / JCM 11081 / NRC-1) (Halobacterium halobium): pgk, Phosphoglycerate kinase (Q9HQD1; by sequence model)
- Halorhodospira halophila (strain DSM 244 / SL1) (Ectothiorhodospira halophila (strain DSM 244 / SL1)): pgk, Phosphoglycerate kinase (A1WVV5; by sequence model)
- Halorubrum lacusprofundi (strain ATCC 49239 / DSM 5036 / JCM 8891 / ACAM 34): pgk, Phosphoglycerate kinase (B9LSK0; by sequence model)
- Helicobacter hepaticus (strain ATCC 51449 / 3B1): pgk, Phosphoglycerate kinase (Q7VJB6; by sequence model)
- Helicobacter pylori (strain ATCC 700392 / 26695) (Campylobacter pylori): pgk, Phosphoglycerate kinase (P56154)
- Helicobacter pylori (strain J99 / ATCC 700824) (Campylobacter pylori J99): pgk, Phosphoglycerate kinase (Q9ZJP1)
- Herminiimonas arsenicoxydans: pgk, Phosphoglycerate kinase (A4G895; by sequence model)
- Herpetosiphon aurantiacus (strain ATCC 23779 / DSM 785 / 114-95): pgk, Phosphoglycerate kinase (A9B312; by sequence model)
- Histophilus somni (strain 2336) (Haemophilus somnus): pgk, Phosphoglycerate kinase (B0UV33; by sequence model)
- Hydrogenobaculum sp. (strain Y04AAS1): pgk, Phosphoglycerate kinase (B4U8G5; by sequence model)
- Jannaschia sp. (strain CCS1): pgk, Phosphoglycerate kinase (Q28RQ1; by sequence model)
- Janthinobacterium sp. (strain Marseille) (Minibacterium massiliensis): pgk, Phosphoglycerate kinase (A6T1Z0; by sequence model)
- Kineococcus radiotolerans (strain ATCC BAA-149 / DSM 14245 / SRS30216): pgk, Phosphoglycerate kinase (A6WC55; by sequence model)
- Klebsiella variicola (strain 342) (Klebsiella pneumoniae): pgk, Phosphoglycerate kinase (B5XUB8; by sequence model)
- Kluyveromyces lactis (strain ATCC 8585 / CBS 2359 / DSM 70799 / NBRC 1267 / NRRL Y-1140 / WM37) (Yeast) (Candida sphaerica): PGK, Phosphoglycerate kinase (P14828; by similarity)
- Komagataella pastoris (Yeast) (Pichia pastoris): PGK1, Phosphoglycerate kinase (Q7ZA46; by similarity)
- Koribacter versatilis (strain Ellin345): pgk, Phosphoglycerate kinase (Q1INK7; by sequence model)
- Lacticaseibacillus casei (strain BL23) (Lactobacillus casei): pgk, Phosphoglycerate kinase (B3WCW5; by sequence model)
- Lacticaseibacillus paracasei (strain ATCC 334 / BCRC 17002 / CCUG 31169 / CIP 107868 / KCTC 3260 / NRRL B-441) (Lactobacillus paracasei): pgk, Phosphoglycerate kinase (Q03AK6; by sequence model)
- Lactiplantibacillus plantarum (strain ATCC BAA-793 / NCIMB 8826 / WCFS1) (Lactobacillus plantarum): pgk, Phosphoglycerate kinase (Q88YH5; by sequence model)
- Lactobacillus acidophilus (strain ATCC 700396 / NCK56 / N2 / NCFM): pgk, Phosphoglycerate kinase (Q5FL50; by sequence model)
- Lactobacillus delbrueckii subsp. bulgaricus: pgk, Phosphoglycerate kinase (O32756)
- Lactobacillus delbrueckii subsp. bulgaricus (strain ATCC 11842 / DSM 20081 / BCRC 10696 / JCM 1002 / NBRC 13953 / NCIMB 11778 / NCTC 12712 / WDCM 00102 / Lb 14): pgk, Phosphoglycerate kinase (Q1GB26; by sequence model)
- Lactobacillus delbrueckii subsp. bulgaricus (strain ATCC BAA-365 / Lb-18): pgk, Phosphoglycerate kinase (Q04BH1; by sequence model)
- Lactobacillus delbrueckii subsp. lactis: pgk, Phosphoglycerate kinase (Q8GIZ5; by sequence model)
- Lactobacillus gasseri (strain ATCC 33323 / DSM 20243 / BCRC 14619 / CIP 102991 / JCM 1131 / KCTC 3163 / NCIMB 11718 / NCTC 13722 / AM63): pgk, Phosphoglycerate kinase (Q042F2; by sequence model)
- Lactobacillus helveticus (strain DPC 4571): pgk, Phosphoglycerate kinase (A8YUE3; by sequence model)
- Lactobacillus johnsonii (strain CNCM I-12250 / La1 / NCC 533): pgk, Phosphoglycerate kinase (P62413; by sequence model)
- Lactococcus lactis subsp. cremoris (strain MG1363): pgk, Phosphoglycerate kinase (A2RHX1; by sequence model)
- Lactococcus lactis subsp. cremoris (strain SK11): pgk, Phosphoglycerate kinase (Q032K6; by sequence model)
- Lactococcus lactis subsp. lactis (strain IL1403) (Streptococcus lactis): pgk, Phosphoglycerate kinase (Q9CIW1)
- Laribacter hongkongensis (strain HLHK9): pgk, Phosphoglycerate kinase (C1D9S8; by sequence model)
- Latilactobacillus sakei subsp. sakei (strain 23K) (Lactobacillus sakei subsp. sakei): pgk, Phosphoglycerate kinase (Q38Y20; by sequence model)
- Legionella pneumophila (strain Corby): pgk, Phosphoglycerate kinase (A5I9V7; by sequence model)
- Legionella pneumophila (strain Lens): pgk, Phosphoglycerate kinase (Q5X084; by sequence model)
- Legionella pneumophila (strain Paris): pgk, Phosphoglycerate kinase (Q5X8U1; by sequence model)
- Legionella pneumophila subsp. pneumophila (strain Philadelphia 1 / ATCC 33152 / DSM 7513): pgk, Phosphoglycerate kinase (Q5ZZ74; by sequence model)
- Leifsonia xyli subsp. xyli (strain CTCB07): pgk, Phosphoglycerate kinase (Q6AF44; by sequence model)
- Leishmania major: PGKC, Phosphoglycerate kinase, glycosomal (P50312; by similarity); PGKB, Phosphoglycerate kinase, cytosolic (Q27683; by similarity)
- Leishmania mexicana: PGKB, Phosphoglycerate kinase, cytosolic (Q27684; by similarity); PGKC, Phosphoglycerate kinase, glycosomal (Q27685; by similarity)
- Leptospira biflexa serovar Patoc (strain Patoc 1 / ATCC 23582 / Paris): pgk, Phosphoglycerate kinase (B0SSU3; by sequence model)
- Leptospira biflexa serovar Patoc (strain Patoc 1 / Ames): pgk, Phosphoglycerate kinase (B0SB21; by sequence model)
- Leptospira borgpetersenii serovar Hardjo-bovis (strain JB197): pgk, Phosphoglycerate kinase (Q04TE9; by sequence model)
- Leptospira borgpetersenii serovar Hardjo-bovis (strain L550): pgk, Phosphoglycerate kinase (Q052H7; by sequence model)
- Leptospira interrogans serogroup Icterohaemorrhagiae serovar Lai (strain 56601): pgk, Phosphoglycerate kinase (Q8F5H8; by sequence model)
- Leptospira interrogans serogroup Icterohaemorrhagiae serovar copenhageni (strain Fiocruz L1-130): pgk, Phosphoglycerate kinase (P62414; by sequence model)
- Leptothrix cholodnii (strain ATCC 51168 / LMG 8142 / SP-6) (Leptothrix discophora (strain SP-6)): pgk, Phosphoglycerate kinase (B1XWA3; by sequence model)
- Leuconostoc citreum (strain KM20): pgk, Phosphoglycerate kinase (B1MW69; by sequence model)
- Leuconostoc mesenteroides subsp. mesenteroides (strain ATCC 8293 / DSM 20343 / BCRC 11652 / CCM 1803 / JCM 6124 / NCDO 523 / NBRC 100496 / NCIMB 8023 / NCTC 12954 / NRRL B-1118 / 37Y): pgk, Phosphoglycerate kinase (Q03UX8; by sequence model)
- Levilactobacillus brevis (strain ATCC 367 / BCRC 12310 / CIP 105137 / JCM 1170 / LMG 11437 / NCIMB 947 / NCTC 947) (Lactobacillus brevis): pgk, Phosphoglycerate kinase (Q03SL7; by sequence model)
- Ligilactobacillus salivarius (strain UCC118) (Lactobacillus salivarius): pgk, Phosphoglycerate kinase (Q1WTB5; by sequence model)
- Limosilactobacillus fermentum (strain NBRC 3956 / LMG 18251) (Lactobacillus fermentum): pgk, Phosphoglycerate kinase (B2GAL8; by sequence model)
- Limosilactobacillus reuteri subsp. reuteri (strain JCM 1112) (Lactobacillus reuteri): pgk, Phosphoglycerate kinase (B2G616; by sequence model)
- Listeria innocua serovar 6a (strain ATCC BAA-680 / CLIP 11262): pgk, Phosphoglycerate kinase (Q928I0; by sequence model)
- Listeria monocytogenes serotype 4a (strain HCC23): pgk, Phosphoglycerate kinase (B8DD98; by sequence model)
- Listeria monocytogenes serotype 4b (strain CLIP80459): pgk, Phosphoglycerate kinase (C1KY97; by sequence model)
- Listeria monocytogenes serotype 4b (strain F2365): pgk, Phosphoglycerate kinase (Q71WW8; by sequence model)
- Listeria monocytogenes serovar 1/2a (strain ATCC BAA-679 / EGD-e): pgk, Phosphoglycerate kinase (Q8Y4I2; by sequence model)
- Listeria welshimeri serovar 6b (strain ATCC 35897 / DSM 20650 / CCUG 15529 / CIP 8149 / NCTC 11857 / SLCC 5334 / V8): pgk, Phosphoglycerate kinase (A0ALE2; by sequence model)
- Macaca fascicularis (Crab-eating macaque) (Cynomolgus monkey): PGK2, Phosphoglycerate kinase 2 (Q4R3K4; physiological direction left-to-right and right-to-left; by similarity); PGK1, Phosphoglycerate kinase 1 (Q60HD8; physiological direction left-to-right and right-to-left; by similarity)
- Macrococcoides caseolyticum (strain JCSC5402) (Macrococcus caseolyticus): pgk, Phosphoglycerate kinase (B9EAG8; by sequence model)
- Malacoplasma penetrans (strain HF-2) (Mycoplasma penetrans): pgk, Phosphoglycerate kinase (Q8EUV2; by sequence model)
- Mannheimia succiniciproducens (strain KCTC 0769BP / MBEL55E): pgk, Phosphoglycerate kinase (Q65W08; by sequence model)
- Maricaulis maris (strain MCS10) (Caulobacter maris): pgk, Phosphoglycerate kinase (Q0ALG1; by sequence model)
- Maridesulfovibrio salexigens (strain ATCC 14822 / DSM 2638 / NCIMB 8403 / VKM B-1763) (Desulfovibrio salexigens): pgk, Phosphoglycerate kinase (C6BUI7; by sequence model)
- Marinobacter nauticus (strain ATCC 700491 / DSM 11845 / VT8) (Marinobacter aquaeolei): pgk, Phosphoglycerate kinase (A1U543; by sequence model)
- Marinomonas sp. (strain MWYL1): pgk, Phosphoglycerate kinase (A6W3D3; by sequence model)
- Mesomycoplasma hyopneumoniae (strain 232) (Mycoplasma hyopneumoniae): pgk, Phosphoglycerate kinase (Q7WZ28; by sequence model)
- Mesorhizobium japonicum (strain LMG 29417 / CECT 9101 / MAFF 303099) (Mesorhizobium loti (strain MAFF 303099)): pgk, Phosphoglycerate kinase (Q98FJ1; by sequence model)
- Metallosphaera sedula (strain ATCC 51363 / DSM 5348 / JCM 9185 / NBRC 15509 / TH2): pgk, Phosphoglycerate kinase (A4YHA6; by sequence model)
- Methanobacterium bryantii: pgk, Phosphoglycerate kinase (P20972)
- Methanocaldococcus jannaschii (strain ATCC 43067 / DSM 2661 / JAL-1 / JCM 10045 / NBRC 100440) (Methanococcus jannaschii): pgk, Phosphoglycerate kinase (Q58058)
- Methanococcus maripaludis (strain DSM 14266 / JCM 13030 / NBRC 101832 / S2 / LL): pgk, Phosphoglycerate kinase (P62423; by sequence model)
- Methanocorpusculum labreanum (strain ATCC 43576 / DSM 4855 / Z): pgk, Phosphoglycerate kinase (A2SSW4; by sequence model)
- Methanopyrus kandleri (strain AV19 / DSM 6324 / JCM 9639 / NBRC 100938): pgk, Phosphoglycerate kinase (Q8TUU1; by sequence model)
- Methanosarcina acetivorans (strain ATCC 35395 / DSM 2834 / JCM 12185 / C2A): pgk2, Phosphoglycerate kinase 2 (Q8TK32; by sequence model); pgk1, Phosphoglycerate kinase 1 (Q8TMI8; by sequence model)
- Methanosarcina mazei (strain ATCC BAA-159 / DSM 3647 / Goe1 / Go1 / JCM 11833 / OCM 88) (Methanosarcina frisia): pgk, Phosphoglycerate kinase (Q8PZK7; by sequence model)
- Methanothermobacter thermautotrophicus (strain ATCC 29096 / DSM 1053 / JCM 10044 / NBRC 100330 / Delta H) (Methanobacterium thermoautotrophicum): pgk, Phosphoglycerate kinase (O27121)
- Methanothermus fervidus (strain ATCC 43054 / DSM 2088 / JCM 10308 / V24 S): pgk, Phosphoglycerate kinase (P20971)
- Methylobacillus flagellatus (strain ATCC 51484 / DSM 6875 / VKM B-1610 / KT): pgk, Phosphoglycerate kinase (Q1GZ23; by sequence model)
- Methylobacterium radiotolerans (strain ATCC 27329 / DSM 1819 / JCM 2831 / NBRC 15690 / NCIMB 10815 / 0-1): pgk, Phosphoglycerate kinase (B1M787; by sequence model)
- Methylococcus capsulatus (strain ATCC 33009 / NCIMB 11132 / Bath): pgk, Phosphoglycerate kinase (Q606J5; by sequence model)
- Methylorubrum extorquens (strain CM4 / NCIMB 13688) (Methylobacterium extorquens): pgk, Phosphoglycerate kinase (B7KNP6; by sequence model)
- Methylorubrum extorquens (strain PA1) (Methylobacterium extorquens): pgk, Phosphoglycerate kinase (A9W5A7; by sequence model)
- Methylorubrum populi (strain ATCC BAA-705 / NCIMB 13946 / BJ001) (Methylobacterium populi): pgk, Phosphoglycerate kinase (B1Z980; by sequence model)
- Micrococcus luteus (strain ATCC 4698 / DSM 20030 / JCM 1464 / CCM 169 / CCUG 5858 / IAM 1056 / NBRC 3333 / NCIMB 9278 / NCTC 2665 / VKM Ac-2230) (Micrococcus lysodeikticus): pgk, Phosphoglycerate kinase (C5CBP5; by sequence model)
- Microcystis aeruginosa (strain NIES-843 / IAM M-2473): pgk, Phosphoglycerate kinase (B0JT86; by sequence model)
- Moorella thermoacetica (strain ATCC 39073 / JCM 9320): pgk, Phosphoglycerate kinase (Q2RLU1; by sequence model)
- Mus musculus (Mouse): Pgk2, Phosphoglycerate kinase 2 (P09041; physiological direction left-to-right and right-to-left; curator inference; PMID:2823118); Pgk1, Phosphoglycerate kinase 1 (P09411; physiological direction left-to-right and right-to-left; by similarity)
- Mycobacterium avium: pgk, Phosphoglycerate kinase (O32848)
- Mycobacterium avium (strain 104): pgk, Phosphoglycerate kinase (A0QHY4; by sequence model)
- Mycobacterium bovis (strain ATCC BAA-935 / AF2122/97): pgk, Phosphoglycerate kinase (P65701)
- Mycobacterium bovis (strain BCG / Pasteur 1173P2): pgk, Phosphoglycerate kinase (A1KIM6; by sequence model)
- Mycobacterium bovis (strain BCG / Tokyo 172 / ATCC 35737 / TMC 1019): pgk, Phosphoglycerate kinase (C1AN82; by sequence model)
- Mycobacterium leprae (strain Br4923): pgk, Phosphoglycerate kinase (B8ZUP2; by sequence model)
- Mycobacterium leprae (strain TN): pgk, Phosphoglycerate kinase (P46712)
- Mycobacterium marinum (strain ATCC BAA-535 / M): pgk, Phosphoglycerate kinase (B2HP85; by sequence model)
- Mycobacterium sp. (strain JLS): pgk, Phosphoglycerate kinase (A3PZA2; by sequence model)
- Mycobacterium sp. (strain KMS): pgk, Phosphoglycerate kinase (A1UFP0; by sequence model)
- Mycobacterium sp. (strain MCS): pgk, Phosphoglycerate kinase (Q1B9C1; by sequence model)
- Mycobacterium tuberculosis (strain ATCC 25177 / H37Ra): pgk, Phosphoglycerate kinase (A5U2D9; by sequence model)
- Mycobacterium tuberculosis (strain ATCC 25618 / H37Rv): pgk, Phosphoglycerate kinase (P9WID1)
- Mycobacterium tuberculosis (strain CDC 1551 / Oshkosh): pgk, Phosphoglycerate kinase (P9WID0)
- Mycobacterium ulcerans (strain Agy99): pgk, Phosphoglycerate kinase (A0PPN3; by sequence model)
- Mycobacteroides abscessus (strain ATCC 19977 / DSM 44196 / CCUG 20993 / CIP 104536 / JCM 13569 / NCTC 13031 / TMC 1543 / L948) (Mycobacterium abscessus): pgk, Phosphoglycerate kinase (B1MC86; by sequence model)
- Mycolicibacterium gilvum (strain PYR-GCK) (Mycobacterium gilvum (strain PYR-GCK)): pgk, Phosphoglycerate kinase (A4TC15; by sequence model)
- Mycolicibacterium paratuberculosis (strain ATCC BAA-968 / K-10) (Mycobacterium paratuberculosis): pgk, Phosphoglycerate kinase (P62416; by sequence model)
- Mycolicibacterium smegmatis (strain ATCC 700084 / mc(2)155) (Mycobacterium smegmatis): pgk, Phosphoglycerate kinase (A0QWW3; by sequence model)
- Mycolicibacterium vanbaalenii (strain DSM 7251 / JCM 13017 / BCRC 16820 / KCTC 9966 / NRRL B-24157 / PYR-1) (Mycobacterium vanbaalenii): pgk, Phosphoglycerate kinase (A1T8L1; by sequence model)
- Mycoplasma mycoides subsp. mycoides SC (strain CCUG 32753 / NCTC 10114 / PG1): pgk, Phosphoglycerate kinase (P62415; by sequence model)
- Mycoplasmoides gallisepticum (strain R(low / passage 15 / clone 2)) (Mycoplasma gallisepticum): pgk, Phosphoglycerate kinase (Q7NBG7; by sequence model)
- Mycoplasmoides genitalium (strain ATCC 33530 / DSM 19775 / NCTC 10195 / G37) (Mycoplasma genitalium): pgk, Phosphoglycerate kinase (P47542)
- Mycoplasmoides pneumoniae (strain ATCC 29342 / M129 / Subtype 1) (Mycoplasma pneumoniae): pgk, Phosphoglycerate kinase (P78018)
- Mycoplasmopsis pulmonis (strain UAB CTIP) (Mycoplasma pulmonis): pgk, Phosphoglycerate kinase (Q98QW4)
- Natronomonas pharaonis (strain ATCC 35678 / DSM 2160 / CIP 103997 / JCM 8858 / NBRC 14720 / NCIMB 2260 / Gabara) (Halobacterium pharaonis): pgk, Phosphoglycerate kinase (Q3INZ6; by sequence model)
- Nautilia profundicola (strain ATCC BAA-1463 / DSM 18972 / AmH): pgk, Phosphoglycerate kinase (B9L8C3; by sequence model)
- Neisseria gonorrhoeae (strain ATCC 700825 / FA 1090): pgk, Phosphoglycerate kinase (Q5F5K5; by sequence model)
- Neisseria gonorrhoeae (strain NCCP11945): pgk, Phosphoglycerate kinase (B4RPR1; by sequence model)
- Neisseria meningitidis serogroup A / serotype 4A (strain DSM 15465 / Z2491): pgk, Phosphoglycerate kinase (Q9JWS8; by sequence model)
- Neisseria meningitidis serogroup B (strain ATCC BAA-335 / MC58): pgk, Phosphoglycerate kinase (Q9K1R0)
- Neisseria meningitidis serogroup C (strain 053442): pgk, Phosphoglycerate kinase (A9LZI3; by sequence model)
- Neisseria meningitidis serogroup C / serotype 2a (strain ATCC 700532 / DSM 15464 / FAM18): pgk, Phosphoglycerate kinase (A1KWN6; by sequence model)
- Neurospora crassa (strain ATCC 24698 / 74-OR23-1A / CBS 708.71 / DSM 1257 / FGSC 987): pgk-1, Phosphoglycerate kinase (P38667; by similarity)
- Nicotiana tabacum (Common tobacco): Phosphoglycerate kinase, chloroplastic (Q42961; by similarity); Phosphoglycerate kinase, cytosolic (Q42962; by similarity)
- Nitratidesulfovibrio vulgaris (strain ATCC 29579 / DSM 644 / CCUG 34227 / NCIMB 8303 / VKM B-1760 / Hildenborough) (Desulfovibrio vulgaris): pgk, Phosphoglycerate kinase (P62412; by sequence model)
- Nitratidesulfovibrio vulgaris (strain DP4) (Desulfovibrio vulgaris): pgk, Phosphoglycerate kinase (A1VBC3; by sequence model)
- Nitratidesulfovibrio vulgaris (strain DSM 19637 / Miyazaki F) (Desulfovibrio vulgaris): pgk, Phosphoglycerate kinase (B8DPM3; by sequence model)
- Nitratiruptor sp. (strain SB155-2): pgk, Phosphoglycerate kinase (A6Q539; by sequence model)
- Nitrosococcus oceani (strain ATCC 19707 / BCRC 17464 / JCM 30415 / NCIMB 11848 / C-107): pgk, Phosphoglycerate kinase (Q3J7E3; by sequence model)
- Nitrosomonas europaea (strain ATCC 19718 / CIP 103999 / KCTC 2705 / NBRC 14298): pgk, Phosphoglycerate kinase (Q82XE8; by sequence model)
- Nitrosomonas eutropha (strain DSM 101675 / C91 / Nm57): pgk, Phosphoglycerate kinase (Q0AFQ9; by sequence model)
- Nitrosospira multiformis (strain ATCC 25196 / NCIMB 11849 / C 71): pgk, Phosphoglycerate kinase (Q2YC27; by sequence model)
- Nocardia farcinica (strain IFM 10152): pgk, Phosphoglycerate kinase (Q5YTQ5; by sequence model)
- Nostoc punctiforme (strain ATCC 29133 / PCC 73102): pgk, Phosphoglycerate kinase (B2ITU1; by sequence model)
- Nostoc sp. (strain PCC 7120 / SAG 25.82 / UTEX 2576): pgk, Phosphoglycerate kinase (Q8YPR1; by sequence model)
- Notamacropus eugenii (Tammar wallaby) (Macropus eugenii): PGK1, Phosphoglycerate kinase 1 (P29408; physiological direction left-to-right and right-to-left; by similarity)
- Novosphingobium aromaticivorans (strain ATCC 700278 / DSM 12444 / CCUG 56034 / CIP 105152 / NBRC 16084 / F199): pgk, Phosphoglycerate kinase (Q2G6W8; by sequence model)
- Oceanobacillus iheyensis (strain DSM 14371 / CIP 107618 / JCM 11309 / KCTC 3954 / HTE831): pgk, Phosphoglycerate kinase (Q8ENP3; by sequence model)
- Oenococcus oeni (strain ATCC BAA-331 / PSU-1): pgk, Phosphoglycerate kinase (Q04G42; by sequence model)
- Onion yellows phytoplasma (strain OY-M): pgk, Phosphoglycerate kinase (P62417; by sequence model)
- Orientia tsutsugamushi (strain Boryong) (Rickettsia tsutsugamushi): pgk, Phosphoglycerate kinase (A5CDP5; by sequence model)
- Orientia tsutsugamushi (strain Ikeda) (Rickettsia tsutsugamushi): pgk, Phosphoglycerate kinase (B3CQC3; by sequence model)
- Paenarthrobacter aurescens (strain TC1): pgk, Phosphoglycerate kinase (A1R6H1; by sequence model)
- Pan troglodytes (Chimpanzee): PGK1, Phosphoglycerate kinase 1 (A5A6K4; physiological direction left-to-right and right-to-left; by similarity)
- Paracidovorax citrulli (strain AAC00-1) (Acidovorax citrulli): pgk, Phosphoglycerate kinase (A1TW90; by sequence model)
- Parafrankia sp. (strain EAN1pec): pgk, Phosphoglycerate kinase (A8KYR5; by sequence model)
- Paramecium primaurelia: PGK, Phosphoglycerate kinase (O00869; by similarity)
- Parasynechococcus marenigrum (strain WH8102): pgk, Phosphoglycerate kinase (Q7U3V0; by sequence model)
- Pasteurella multocida (strain Pm70): pgk, Phosphoglycerate kinase (P57973)
- Pectobacterium atrosepticum (strain SCRI 1043 / ATCC BAA-672) (Erwinia carotovora subsp. atroseptica): pgk, Phosphoglycerate kinase (Q6D087; by sequence model)
- Pectobacterium carotovorum subsp. carotovorum (strain PC1): pgk, Phosphoglycerate kinase (C6DFH7; by sequence model)
- Pediococcus pentosaceus (strain ATCC 25745 / CCUG 21536 / LMG 10740 / 183-1w): pgk, Phosphoglycerate kinase (Q03GW7; by sequence model)
- Pelobacter propionicus (strain DSM 2379 / NBRC 103807 / OttBd1): pgk, Phosphoglycerate kinase (A1APN7; by sequence model)
- Pelodictyon phaeoclathratiforme (strain DSM 5477 / BU-1): pgk, Phosphoglycerate kinase (B4SHF6; by sequence model)
- Pelotomaculum thermopropionicum (strain DSM 13744 / JCM 10971 / SI): pgk, Phosphoglycerate kinase (A5CYN8; by sequence model)
- Penicillium chrysogenum (Penicillium notatum): PGKA, Phosphoglycerate kinase (P09188; by similarity)
- Penicillium citrinum: PGKA, Phosphoglycerate kinase (P33161; by similarity)
- Photobacterium profundum (strain SS9): pgk, Phosphoglycerate kinase (P62418; by sequence model)
- Photorhabdus laumondii subsp. laumondii (strain DSM 15139 / CIP 105565 / TT01) (Photorhabdus luminescens subsp. laumondii): pgk, Phosphoglycerate kinase (Q7N7Z5; by sequence model)
- Photorhabdus luminescens (Xenorhabdus luminescens): pgk, Phosphoglycerate kinase (Q8GF87; by sequence model)
- Physcomitrium patens (Spreading-leaved earth moss) (Physcomitrella patens): Phosphoglycerate kinase, chloroplastic (P80659; by similarity)
- Picosynechococcus sp. (strain ATCC 27264 / PCC 7002 / PR-6) (Agmenellum quadruplicatum): pgk, Phosphoglycerate kinase (B1XNQ1; by sequence model)
- Picrophilus torridus (strain ATCC 700027 / DSM 9790 / JCM 10055 / NBRC 100828 / KAW 2/3): pgk, Phosphoglycerate kinase (Q6KYV3; by sequence model)
- Pinus strobus (Eastern white pine): Putative phosphoglycerate kinase (P84731; by similarity)
- Pongo abelii (Sumatran orangutan) (Pongo pygmaeus abelii): PGK1, Phosphoglycerate kinase 1 (Q5NVB5; physiological direction left-to-right and right-to-left; by similarity)
- Porphyromonas gingivalis (strain ATCC BAA-308 / W83): pgk, Phosphoglycerate kinase (Q7MU77; by sequence model)
- Priestia megaterium (strain DSM 319 / IMG 1521) (Bacillus megaterium): pgk, Phosphoglycerate kinase (P24269)
- Prochlorococcus marinus (strain AS9601): pgk, Phosphoglycerate kinase (A2BNZ0; by sequence model)
- Prochlorococcus marinus (strain MIT 9211): pgk, Phosphoglycerate kinase (A9BDF8; by sequence model)
- Prochlorococcus marinus (strain MIT 9215): pgk, Phosphoglycerate kinase (A8G2K1; by sequence model)
- Prochlorococcus marinus (strain MIT 9301): pgk, Phosphoglycerate kinase (A3PAR3; by sequence model)
- Prochlorococcus marinus (strain MIT 9303): pgk, Phosphoglycerate kinase (A2CDG7; by sequence model)
- Prochlorococcus marinus (strain MIT 9312): pgk, Phosphoglycerate kinase (Q31CY6; by sequence model)
- Prochlorococcus marinus (strain MIT 9313): pgk, Phosphoglycerate kinase (Q7V461; by sequence model)
- Prochlorococcus marinus (strain MIT 9515): pgk, Phosphoglycerate kinase (A2BUH2; by sequence model)
- Prochlorococcus marinus (strain NATL1A): pgk, Phosphoglycerate kinase (A2C025; by sequence model)
- Prochlorococcus marinus (strain NATL2A): pgk, Phosphoglycerate kinase (Q46HH8; by sequence model)
- Prochlorococcus marinus (strain SARG / CCMP1375 / SS120): pgk, Phosphoglycerate kinase (Q7VDZ4; by sequence model)
- Prochlorococcus marinus subsp. pastoris (strain CCMP1986 / NIES-2087 / MED4): pgk, Phosphoglycerate kinase (Q7V390; by sequence model)
- Prosthecochloris aestuarii (strain DSM 271 / SK 413): pgk, Phosphoglycerate kinase (B4S6S2; by sequence model)
- Proteus mirabilis (strain HI4320): pgk, Phosphoglycerate kinase (B4EUH8; by sequence model)
- Pseudarthrobacter chlorophenolicus (strain ATCC 700700 / DSM 12829 / CIP 107037 / JCM 12360 / KCTC 9906 / NCIMB 13794 / A6) (Arthrobacter chlorophenolicus): pgk, Phosphoglycerate kinase (B8H7M5; by sequence model)
- Pseudoalteromonas atlantica (strain T6c / ATCC BAA-1087): pgk, Phosphoglycerate kinase (Q15QK4; by sequence model)
- Pseudoalteromonas translucida (strain TAC 125): pgk, Phosphoglycerate kinase (Q3ILL7; by sequence model)
- Pseudomonas aeruginosa (strain ATCC 15692 / DSM 22644 / CIP 104116 / JCM 14847 / LMG 12228 / 1C / PRS 101 / PAO1): pgk, Phosphoglycerate kinase (Q9I5Y4; by sequence model)
- Pseudomonas aeruginosa (strain LESB58): pgk, Phosphoglycerate kinase (B7V4D9; by sequence model)
- Pseudomonas aeruginosa (strain UCBPP-PA14): pgk, Phosphoglycerate kinase (Q02TL3; by sequence model)
